Compound: Pyridaben
KEGG compound C18614

Properties
  Formula: C19H25ClN2OS
  Exact mass: 364.1376
  Mol weight: 364.93

Classification
  Pesticides > Pesticides > Insecticides > Others

Cross-references
  CAS: 96489-71-3
  PubChem: 124489288
  ChEBI: 38626
  PDB-CCD: HQK[PDBj]
